Pathway: UDP-N-acetyl-alpha-D-glucosamine biosynthesis
Organism: Psychrobacter sp. (strain PRwf-1)

Class: Nucleotide-sugar biosynthesis

Sub-pathway: N-acetyl-alpha-D-glucosamine 1-phosphate from alpha-D-glucosamine 6-phosphate (route II)
Step 2 of 2: Bifunctional protein GlmU, gene glmU (PsycPRwf_2281), UniProt A5WHT0, EC 2.7.7.23, 2.3.1.157
  alpha-D-glucosamine 1-phosphate + acetyl-CoA = N-acetyl-alpha-D-glucosamine 1-phosphate + CoA + H(+) [RHEA:13725]
  N-acetyl-alpha-D-glucosamine 1-phosphate + UTP + H(+) = UDP-N-acetyl-alpha-D-glucosamine + diphosphate [RHEA:13509]
  Cofactors: Mg(2+)
  Location: Cytoplasm
  Evidence for the pathway: by sequence model

Sub-pathway: UDP-N-acetyl-alpha-D-glucosamine from N-acetyl-alpha-D-glucosamine 1-phosphate
Step 1 of 1: Bifunctional protein GlmU, gene glmU (PsycPRwf_2281), UniProt A5WHT0, EC 2.7.7.23, 2.3.1.157
  alpha-D-glucosamine 1-phosphate + acetyl-CoA = N-acetyl-alpha-D-glucosamine 1-phosphate + CoA + H(+) [RHEA:13725]
  N-acetyl-alpha-D-glucosamine 1-phosphate + UTP + H(+) = UDP-N-acetyl-alpha-D-glucosamine + diphosphate [RHEA:13509]
  Cofactors: Mg(2+)
  Location: Cytoplasm
  Function: Catalyzes the last two sequential reactions in the de novo biosynthetic pathway for UDP-N-acetylglucosamine (UDP-GlcNAc). The C-terminal domain catalyzes the transfer of acetyl group from acetyl coenzyme A to glucosamine-1-phosphate (GlcN-1-P) to produce N-acetylglucosamine-1-phosphate (GlcNAc-1-P), which is converted into UDP-GlcNAc by the transfer of uridine 5-monophosphate (from uridine 5-triphosphate), a reaction catalyzed by the N-terminal domain.
  Evidence for the pathway: by sequence model
